Frs2: innate immunity interactions
Curated in InnateDB. Organism: Mus musculus.

- Ulk2 interacts with Frs2 (physical association). two hybrid, PMID 16887332; pull down, epithelial cell, embryonic kidney cell line, PMID 16887332